Trk/Ktr/HKT type cation transporter
KEGG ortholog K24976
Symbol: TRK, HKT

Functional classification:
  KEGG Orthology (KO) > Brite Hierarchies > Protein families: signaling and cellular processes > Transporters
  Transporters > Other transporters > Electrochemical potential-driven transporters

Genes in model organisms:
  Saccharomyces cerevisiae (budding yeast): TRK1, TRK2
  Arabidopsis thaliana (thale cress): HKT1
  Schizosaccharomyces pombe (fission yeast): trk1, trk2
  Oryza sativa japonica (Japanese rice): HKT1.5, HKT2;3, HKT1;3, HKT1;4, HKT2;4, HKT2;1, HKT1;1

Cross-references:
  COG: COG0168
  TC: 2.A.38.2 2.A.38.3

References:
  Gaber RF et al. TRK1 encodes a plasma membrane protein required for high-affinity potassium transport in Saccharomyces cerevisiae. Mol Cell Biol 8:2848-59 (1988) PMID:3043197
  Ko CH and Gaber RF. TRK1 and TRK2 encode structurally related K+ transporters in Saccharomyces cerevisiae. Mol Cell Biol 11:4266-73 (1991) PMID:2072919
  Calero F et al. Trk1 and Trk2 define the major K(+) transport system in fission yeast. J Bacteriol 182:394-9 (2000) PMID:10629185
  Kato N et al. Role of positively charged amino acids in the M2D transmembrane helix of Ktr/Trk/HKT type cation transporters. Channels (Austin) 1:161-71 (2007) PMID:18690031
